Biochemical pathways involved in central carbon catabolism in P
Contextual Flexibility in Pseudomonas aeruginosa Central Carbon Metabolism during Growth in Single Carbon Sources. Stephen K. Dolan, et al. mBio. 2020 Mar-Apr;11(2):e02684-19. PMC7078475, F1

Biochemical pathways involved in central carbon catabolism in P. aeruginosa PAO1. The metabolic network was constructed around six main metabolic blocks, which are identified with different colors as follows: (i) the peripheral pathways that encompass the oxidative transformation of glucose, acetate, and glycerol (orange); (ii) the Embden-Meyerhoff-Parnas pathway (EMP; nonfunctional in P. aeruginosa due to the absence of 6-phosphofructo-1-kinase) (purple); (iii) the pentose phosphate pathway (PPP) (red); (iv) the Entner-Doudoroff pathway (EDP) (green); (v) the tricarboxylic acid cycle and glyoxylate shunt (blue); (vi) the anaplerotic and gluconeogenic bioreaction metabolic block (gray).

Text mining of the figure suggests these Homo sapiens genes: AN, EDA, FBP1, ENO1, CIT, SUCO, MAL, SDHD, SDHB, SDHA, MAEA
